NKAIN2 (Homo sapiens): relations recorded in HumanCyc
The pairs below are inferred automatically from reactions and complexes. Any citations are for those, not for the pair itself.

NKAIN2 catalyses a step that follows the step catalysed by HCN1; HCN2; HCN3; HCN4; KCNA7; KCNAB2; KCND1; KCNH2; KCNH4; KCNK10; KCNK16; KCNK2; KCNK6; KCNN2; KCNN4; KCNQ1; KCNQ2; MFSD4B; NALCN; SCLT1; SCN10A; SCN11A; SCN1A; SCN1B; SCN2A.
NKAIN2 catalyses a step that follows the step catalysed by SCN2B; SCN3A; SCN3B; SCN4A; SCN4B; SCN5A; SCN7A; SCN9A; SCNN1A; SCNN1B; SCNN1D; SCNN1G; SLC10A1; SLC17A1; SLC17A2; SLC17A3; SLC1A1 [PMID 7914198]; SLC1A2 [PMID 7521911]; SLC1A3; SLC1A4 [PMID 11824937]; SLC1A5 [PMID 8702519]; SLC1A6; SLC20A1 [PMID 8041748, 29216956]; SLC20A2 [PMID 12205090, 29216956]; SLC23A1.
NKAIN2 catalyses a step that follows the step catalysed by SLC23A2; SLC24A1; SLC28A2 [PMID 9435697]; SLC34A1; SLC34A2 [PMID 10610722, 12893629, 20510259]; SLC34A3; SLC38A1 [PMID 10891391]; SLC38A2 [PMID 10930503]; SLC38A5; SLC44A1; SLC4A10; SLC4A11; SLC4A5 [PMID 11788353]; SLC4A8 [PMID 11133997]; SLC5A1; SLC5A10; SLC5A11; SLC5A2; SLC5A3; SLC5A4; SLC5A5; SLC5A7; SLC5A9; SLC6A1; SLC6A11.
NKAIN2 catalyses a step that follows the step catalysed by SLC6A12; SLC6A13; SLC6A18 [PMID 19478081]; SLC6A2; SLC6A3; SLC6A4; SLC6A5; SLC6A6; SLC6A7; SLC6A8 [PMID 7953292]; SLC6A9; SLC8A3; SLC9A1; SLC9A2; SLC9A3; SLC9A4; SLC9A5; SLC9A6; SLC9A7; SLC9A8; SLC9A9; SLC9C1; SLC9C2.
NKAIN2 catalyses a step that precedes the step catalysed by HCN1; HCN2; HCN3; HCN4; KCNA7; KCNAB2; KCND1; KCNH2; KCNH4; KCNK10; KCNK16; KCNK2; KCNK6; KCNN2; KCNN4; KCNQ1; KCNQ2; MFSD4B; NALCN; SCLT1; SCN10A; SCN11A; SCN1A; SCN1B; SCN2A.
NKAIN2 catalyses a step that precedes the step catalysed by SCN2B; SCN3A; SCN3B; SCN4A; SCN4B; SCN5A; SCN7A; SCN9A; SCNN1A; SCNN1B; SCNN1D; SCNN1G; SLC10A1; SLC17A1; SLC17A2; SLC17A3; SLC1A1 [PMID 7914198]; SLC1A2 [PMID 7521911]; SLC1A3; SLC1A4 [PMID 11824937]; SLC1A5 [PMID 8702519]; SLC1A6; SLC20A1 [PMID 8041748, 29216956]; SLC20A2 [PMID 12205090, 29216956]; SLC23A1.
NKAIN2 catalyses a step that precedes the step catalysed by SLC23A2; SLC24A1; SLC28A2 [PMID 9435697]; SLC34A1; SLC34A2 [PMID 10610722, 12893629, 20510259]; SLC34A3; SLC38A1 [PMID 10891391]; SLC38A2 [PMID 10930503]; SLC38A5; SLC44A1; SLC4A10; SLC4A11; SLC4A5 [PMID 11788353]; SLC4A8 [PMID 11133997]; SLC5A1; SLC5A10; SLC5A11; SLC5A2; SLC5A3; SLC5A4; SLC5A5; SLC5A7; SLC5A9; SLC6A1; SLC6A11.
NKAIN2 catalyses a step that precedes the step catalysed by SLC6A12; SLC6A13; SLC6A18 [PMID 19478081]; SLC6A2; SLC6A3; SLC6A4; SLC6A5; SLC6A6; SLC6A7; SLC6A8 [PMID 7953292]; SLC6A9; SLC8A3; SLC9A1; SLC9A2; SLC9A3; SLC9A4; SLC9A5; SLC9A6; SLC9A7; SLC9A8; SLC9A9; SLC9C1; SLC9C2.
NKAIN2 controls transport of the chemical potassium(1+); sodium(1+).